Pathway figure: Schematic diagram of SnO2-ZnO/rGO NCs synthesis
Paper: SnO2-Doped ZnO/Reduced Graphene Oxide Nanocomposites: Synthesis, Characterization, and Improved Anticancer Activity via Oxidative Stress Pathway. Maqusood Ahamed, et al. Int J Nanomedicine. 2021;16:89-104. PMC7802795, F1

Caption: A schematic diagram of SnO2-ZnO/rGO NCs synthesis.
